Kinetic measurements of one enzymatic reaction
Citrobacter diversus: beta-lactamase (EC 3.5.2.6).
  forward direction; rate law Michaelis-Menten; pH 7.2, 30 °C; Km(Cefazolin) 2e-05 ± 2e-06 M, kcat/Km(Cefazolin) 8.3e+06 ± 1e+06 M^-1 s^-1, concentration(Cefazolin) 7e-05 to 0.00014 M, kcat 166 ± 5 s^-1
  forward direction; rate law Michaelis-Menten; pH 7.2, 30 °C; Km(Cefazolin) 2.7e-05 ± 5e-06 M, kcat 57 ± 6 s^-1, kcat/Km(Cefazolin) 2.1e+06 ± 6e+05 M^-1 s^-1, concentration(Cefazolin) 7e-05 to 0.00014 M
Citrobacter freundii: beta-lactamase (EC 3.5.2.6).
  forward direction; pH 8.2; kcat 5000 ± 500 s^-1, concentration(Cefazolin) 0.001 to 0.002 M, concentration(unknown compound) 0.0001 to 0.0002 mg/ml, Km(Cefazolin) 0.0006 ± 0.0002 M, kcat/Km(Cefazolin) 8e-06 ± 6e-07 M^-1 s^-1
Enterobacter cloacae: beta-lactamase (EC 3.5.2.6).
  forward direction; pH 8.2; concentration(Cefazolin) 0.001 to 0.002 M, kcat 3000 ± 80 s^-1, Km(Cefazolin) 0.0015 ± 0.0002 M, kcat/Km(Cefazolin) 2e-06 ± 3e-07 M^-1 s^-1, concentration(unknown compound) 0.0001 to 0.0002 mg/ml
  forward direction; pH 8.2; kcat/Km(Cefazolin) 2e-06 ± 6e-07 M^-1 s^-1, Km(Cefazolin) 0.0015 ± 0.0004 M, concentration(unknown compound) 0.0001 to 0.0002 mg/ml, kcat 3000 ± 200 s^-1, concentration(Cefazolin) 0.001 to 0.002 M
Escherichia coli: beta-lactamase (EC 3.5.2.6).
  forward direction; pH 8.2; kcat 150 ± 9 s^-1, kcat/Km(Cefazolin) 4e-07 ± 2e-08 M^-1 s^-1, concentration(unknown compound) 0.0001 to 0.0002 mg/ml, concentration(Cefazolin) 0.001 to 0.002 M, Km(Cefazolin) 0.0004 ± 3e-05 M
Escherichia coli: beta-lactamase (EC 3.5.2.6). Source: Kinetic properties of four plasmid-mediated AmpC beta-lactamases (PMID 16189104).
  forward direction; rate law Michaelis-Menten; recombinant; pH 7, 30 °C; kcat/Km(Cefazolin) 1.3e+06 ± 1e+05 M^-1 s^-1, Km(Cefazolin) 0.00043 ± 4e-05 M, kcat 560 ± 70 s^-1
  forward direction; rate law Michaelis-Menten; recombinant; pH 7, 30 °C; kcat/Km(Cefazolin) 6e+06 ± 6e+05 M^-1 s^-1, kcat 325 ± 8 s^-1, Km(Cefazolin) 5.4e-05 ± 5e-06 M
Escherichia coli: beta-lactamase (EC 3.5.2.6), ampC (P00811). Source: Catalytic mechanism of active-site serine beta-lactamases: role of the conserved hydroxy group of the Lys-Thr(Ser)-Gly triad (PMID 8042993).
  forward direction
  forward direction; rate law Michaelis-Menten; recombinant; Km(Cefazolin) 0.00151 ± 0.00018 M, kcat 477 ± 53 s^-1, kcat/Km(Cefazolin) 3.2e+05 ± 5e+04 M^-1 s^-1
Escherichia coli: beta-lactamase (EC 3.5.2.6), TEM-1 (Q6SJ61). Source: Catalytic mechanism of active-site serine beta-lactamases: role of the conserved hydroxy group of the Lys-Thr(Ser)-Gly triad (PMID 8042993).
  forward direction; rate law Michaelis-Menten; recombinant; Km(Cefazolin) 0.00038 ± 2e-05 M, kcat/Km(Cefazolin) 3.7e+05 ± 3.5e+04 M^-1 s^-1, kcat 140 ± 8 s^-1
  forward direction
Mycobacterium tuberculosis: beta-lactamase (EC 3.5.2.6).
  forward direction; rate law Michaelis-Menten; pH 6, 37 °C; Km(Cefazolin) 0.000304 M, concentration(Cefazolin) 1.11e-05 to 0.0001 M, Vmax 8.333e-07 mol s^-1 g^-1
Mycobacterium tuberculosis: beta-lactamase (EC 3.5.2.6), blaC (A5U493). Source: Recombinant expression and characterization of the major beta-lactamase of Mycobacterium tuberculosis (PMID 9624479).
  forward direction; rate law Michaelis-Menten; recombinant; pH 6, 37 °C; kcat 8 s^-1, Km(Cefazolin) 0.00049 M, Vmax 0.0002467 mol s^-1 g^-1, concentration(Cefazolin) 1.11e-05 to 0.0001 M
Proteus mirabilis: beta-lactamase (EC 3.5.2.6), Q9F0F5. Source: Characterization of a new extended-spectrum beta-lactamase (TEM-87) isolated in Proteus mirabilis during an Italian survey (PMID 11850290).
  forward direction; rate law Michaelis-Menten; recombinant; pH 7, 30 °C; Km(Cefazolin) 5.4e-05 M, kcat 13 s^-1, kcat/Km(Cefazolin) 2.4e+05 M^-1 s^-1
Staphylococcus aureus: beta-lactamase (EC 3.5.2.6), blaZ (P00807). Source: Characterization of four beta-lactamases produced by Staphylococcus aureus (PMID 1605608).
  forward direction; pH 6, 37 °C; concentration(Cefazolin) 1.11e-05 to 0.0001 M, kcat 1.01 ± 0.07 s^-1, Km(Cefazolin) 1.84e-05 ± 2e-06 M
  forward direction; pH 6, 37 °C; kcat 4.68 ± 0.34 s^-1, concentration(Cefazolin) 1.11e-05 to 0.0001 M, Km(Cefazolin) 0.000254 ± 2.6e-05 M
  forward direction; pH 6, 37 °C; kcat 3.94 ± 0.97 s^-1, Km(Cefazolin) 0.000267 ± 5.4e-05 M, concentration(Cefazolin) 1.11e-05 to 0.0001 M
  forward direction; pH 6, 37 °C; kcat 1.91 ± 0.02 s^-1, concentration(Cefazolin) 1.11e-05 to 0.0001 M, Km(Cefazolin) 4.99e-05 ± 6e-07 M

Reaction: H2O + Cefazolin <-> Substituted beta-amino acid (SABIO-RK)